selenocysteine biosynthesis II (archaea and eukaryotes)

Organism: Mus musculus
Source: MouseCyc (gene list; steps from MetaCyc)

Reactions in order:
1. a tRNAsec + L-serine + ATP => an L-seryl-[tRNAsec] + diphosphate + AMP (EC 6.1.1.11; RXN0-2161)
2. an L-seryl-[tRNAsec] + ATP => an O-phospho-L-seryl-[tRNASec] + ADP + H+ (EC 2.7.1.164; RXN-10038)
3. H2O + selenide + ATP => selenophosphate + phosphate + AMP (EC 2.7.9.3; 2.7.9.3-RXN)
4. an O-phospho-L-seryl-[tRNASec] + selenophosphate + H2O => an L-selenocysteinyl-[tRNAsec] + 2 phosphate (EC 2.9.1.2; RXN-10039)
   follows step 2

Genes (4): Sars1, Sars2, Sephs1, Sephs2

Identifier: PWY-6281
Pathway class: L-selenocysteine Biosynthesis
Linked pathways: L-serine -> L-serine biosynthesis I
Expected taxonomic range: Eukaryota; Archaea
References: PMID 19279205, 1702199, 1939093, 8510147, 1834670, 2531290, 1839607, 2408012, 1396569, 2963963, 2524495, 1370545, 12110581, 2529478, 18252769, 7033244, 16508009, 19344749, 17916946, 17194211, 17346238, 3033637

Summary (from the reference record of this pathway):
General Background

Se0 is an essential trace element for many (but not all) organisms from all domains of life. For example among animals, mammals require selenium but some protists, such as Trypanosoma brucei, do not [PMID 19279205]. The green alga Chlamydomonas reinhardii contains selenoproteins, but land plants and yeast do not [PMID 12110581]. The best studied biological form of Se0 is the amino acid L-selenocysteine (sec). The compound display pages for Se0 and L-selenocysteine show links to enzymes in MetaCyc for which Se0 is functionally important. In addition, see EC 1.12.98.1, EC 1.12.98.3, EC 1.12.2.1 and EC 1.8.4.12. Se0 is also present in selenonucleosides that have been identified in bacterial tRNAs. Reviewed in [PMID 19344749].

In L-selenocysteine the thiol group of L-cysteine is replaced by a selenol group. L-selenocysteine is considered to be the 21st genetically encoded amino acid because it is co-translationally inserted into nacent polypeptide chains at an in-frame UGA nonsnense codon in the mRNA. This is done by a decoding mechanism that involves a selenocysteine insertion sequence (SECIS) element in the mRNA and coordinated interactions between RNA-protein complexes. A model for the role of these cytoplasmic and nuclear supramolecular complex interactions in L-selenocysteine biosynthesis has been proposed [PMID 16508009]. The function of L-selenocysteine in proteins remains to be completely defined, although its occurrence in the active site of some redox-active enzymes suggests a role in their catalytic mechanism. There are two known pathways for selenocysteine biosynthesis. One is found in bacteria (see pathway L-selenocysteine biosynthesis I (bacteria)) and the other is found in archaea and eukaryotes (this pathway), which has interesting phylogenetic implications. Reviewed in [PMID 19344749].

About This Pathway

The pathway shown here is found in some archaea and eukaryotes, the best studied organisms being certain methanogens, and mammals [PMID 17194211]. It is an indirect, tRNA-dependent pathway for amino acid biosynthesis in which the amino acid is synthesized on its tRNA. A non-cognate amino acid is first attached to the tRNA and is then converted to the cognate amino acid by tRNA-dependent modifying enzymes. Other examples of an indirect, tRNA-dependent amino acid biosynthetic pathway are L-asparagine biosynthesis III (tRNA-dependent) and glutaminyl-tRNAgln biosynthesis via transamidation (as compared with tRNA charging).

The difference between this pathway and the bacterial L-selenocysteine biosynthetic pathway ( L-selenocysteine biosynthesis I (bacteria)) is that in bacteria an L-seryl-[tRNAsec] is directly converted to an L-selenocysteinyl-[tRNAsec], whereas in archaea and eukaryotes an L-seryl-[tRNAsec] is first converted to an O-phospho-L-seryl-[tRNASec] by a kinase and the O-phosphoserine-containing product is transformed to L-selenocysteine by SepSecS. In both pathways, selenophosphate is the Se0 donor, synthesized from hydrogen selenide and ATP by selenophosphate synthetase (in [PMID 17346238]). Reviewed in [PMID 19344749, 18252769, 17916946].

In this pathway of L-selenocysteine biosynthesis on a tRNAsec, a tRNAsec is charged with L-serine. The seryl moiety of the an L-seryl-[tRNAsec] formed is phosphorylated by O-phosphoseryl-tRNAsec kinase to form an an O-phospho-L-seryl-[tRNASec] intermediate which is then modified to an L-selenocysteinyl-[tRNAsec] by O-phosphoseryl-tRNA:selenocysteinyl-tRNA synthase. Thus, the backbone for L-selenocysteine is L-serine. Although the pathway is identical in archaea and eukaryota, a difference between them in a tRNAsec identity elements for the phosphorylation reaction has been found. Reviewed in [PMID 18252769, 17916946].

The seryl-tRNA synthetase step in this pathway is shared among bacteria, archaea and eukaryota. However, this pathway then diverges from the bacterial pathway. In the bacterial L-selenocysteine biosynthetic pathway selenocysteine synthase converts an L-seryl-[tRNAsec] to an L-selenocysteinyl-[tRNAsec] and L-selenocysteine is incorporated into proteins using an RNA element that facilitates UGA recognition and the selenocysteine-specific elongation factor SelB (see pathway L-selenocysteine biosynthesis I (bacteria)). In this archaeal and eukaryotic pathway an L-seryl-[tRNAsec] is first converted to an O-phospho-L-seryl-[tRNASec] by O-phosphoseryl-tRNAsec kinase and the bound 3-phospho-L-serine is converted to L-selenocysteine by O-phosphoseryl-tRNA:selenocysteinyl-tRNA synthase using selenophosphate. Reviewed in [PMID 18252769, 17916946].
